Reaction: 1D-myo-inositol 1,4,5-trisphosphate + Dag hs 18 0 18 2 = Pail45p hs 18 0 18 2 + H2O
Not balanced or not checked.
Compounds:
- 1D-myo-inositol 1,4,5-trisphosphate (MNXM1103971; chebi:203600), C6H9O15P3, charge -6, SMILES O=P([O-])([O-])O[C@@H]1[C@H](O)[C@H](O)[C@@H](OP(=O)([O-])[O-])[C@H](OP(=O)([O-])[O-])[C@H]1O
- Dag hs 18 0 18 2 (MNXM146137; biggM:dag_hs_18_0_18_2)
- Pail45p hs 18 0 18 2 (MNXM147563; biggM:pail45p_hs_18_0_18_2)
- H2O (WATER; mnx:WATER), H2O, charge 0, SMILES [H]O[H]

The same reaction in each source database:
- BiGG: H+ + 1D myo Inositol 1 4 5 trisphosphate C6H9O15P3 + Dag hs 18 0 18 2[c] = H2O H2O + Pail45p hs 18 0 18 2[c]

Names: PI45PLC 18 0 18 2

Source identifiers: BiGG PI45PLC_18_0_18_2
MetaNetX MNXR102735
